Methylthioribose-1-phosphate isomerase (gene MRI1, UniProt Q9BV20, HMDBP11840, locus 19p13.2); also called M1Pi, MTR-1-P isomerase, Mediator of RhoA-dependent invasion, S-methyl-5-thioribose-1-phosphate isomerase, Translation initiation factor eIF-2B subunit alpha/beta/delta-like protein

Organism: Homo sapiens
EC: 5.3.1.23
Specific function: Catalyzes the interconversion of methylthioribose-1-phosphate (MTR-1-P) into methylthioribulose-1-phosphate (MTRu-1-P). Independently from catalytic activity, promotes cell invasion in response to constitutive RhoA activation by promoting FAK tyrosine phosphorylation and stress fiber turnover.

Reactions:
5-Methylthioribose 1-phosphate = 5-Methylthioribulose 1-phosphate (experimental data; R04420)

Pathways:
Cysteine and methionine metabolism (map00270); L-methionine biosynthesis via salvage pathway

Associated metabolites:
5-Methylthioribose 1-phosphate; 5-Methylthioribulose 1-phosphate

Gene Ontology:
Biological process: polyamine metabolic process; L-methionine salvage from methylthioadenosine
Cellular component: cytosol; cell projection; nucleus
Molecular function: S-methyl-5-thioribose-1-phosphate isomerase activity